# Transcription factor SOX-2 SOX2 (Transcription factor SOX-2, SOX2, UniProt P48431)

Organism: Homo sapiens

## Function
Transcription factor that forms a trimeric complex with OCT4 on DNA and controls the expression of a number of genes involved in embryonic development such as YES1, FGF4, UTF1 and ZFP206 (By similarity). Critical for early embryogenesis and for embryonic stem cell pluripotency. May function as a switch in neuronal development. Downstream SRRT target that mediates the promotion of neural stem cell self-renewal (By similarity). Keeps neural cells undifferentiated by counteracting the activity of proneural proteins and suppresses neuronal differentiation (By similarity).

## Reactions it takes part in
hypoxia-inducible factor-1α => Transcription factor SOX-2 SOX2